EC 1.15.1.1: superoxide dismutase (BRENDA) (part 11 of 36)
Reaction: 2 superoxide + 2 H+ = O2 + H2O2

Metals and ions (continued):
- Zn2+ (a CuZn-superoxide dismutase); Thermochaetoides thermophila, Homo sapiens, Sus scrofa, Gallus gallus, Rattus norvegicus, Spirometra erinaceieuropaei, Coxiella burnetii [Wakadkar 2010, Gazdag 2010, Wu 2010, Zhang 2011, Wawrzykowski 2011, Inarrea 2011, Li 2010b, Brennan 2015]
- Zn2+ (a CuZn-superoxide dismutase, the prosthetic copper and zinc are essential component of CuZn-SODs, 1.6 Zn2+ per enzyme dimer); Pisum sativum [Tuteja 2015]
- Zn2+ (a CuZnSOD, Cherax quadricarinatus ecCuZnSOD contains a Zn signature from 155 to 166 (GNAGQRSGCGII) and four Zn binding sites (His 78, 86, and 95, and Asp 98)); Cherax quadricarinatus [Gu 2014]
- Zn2+ (activates); Triticum aestivum, Pseudoalteromonas sp. ANT506 [Asthir 2011, Wang 2016b]
- Zn2+ (activates by 48% at 10 mM); Thermus thermophilus [Liu 2011]
- Zn2+ (activates slightly at 0.5-1.0 mM); Stemona tuberosa [Niyomploy 2013]
- Zn2+ (activates the enzyme at 1 mM); Rhodotorula mucilaginosa [Kan 2017]
- Zn2+ (an intracellular Cu-Zn superoxide dismutase. The enzyme amino acid sequence contains several highly conserved motifs including Cu/Zn ions binding sites, i.e. His63, His71, His80, and Asp83 for Zn2+ binding); Cristaria plicata [Xu 2010]
- Zn2+ (extracellular EC-SOD with Cu,Zn-SOD activity); Homo sapiens [He 2002]
- Zn2+ (isozyme Cu/Zn-SOD); Humicola lutea, Rattus norvegicus [Krumova 2008, Secondo 2008]
- Zn2+ (isozyme Cu/Zn-SOD, the highly conserved histidine residues H47, H49, H64, H72, H81, and H121 are involved in the interaction with the metallic cofactors, which are essential for activity and folding in all the Sod1 enzymes); Kluyveromyces marxianus [Raimondi 2008]
- Zn2+ (mitochondrial cyanide-sensitive enzyme); Neurospora crassa [Henry 1980]
- Zn2+ (no zinc); Streptococcus mutans [Vance 1972]
- Zn2+ (the concentration of enzyme bound Zn2+ is 1.68 mg/l, the Zn ion plays a structural role, replacement of natural cofactor Zn2+ by isotopically enriched 68Zn, method, overview); Bos taurus [Deitrich 2007]
- Zn2+ (the residues His47, His49, His64, His72, His81, and Asp121 are involved in metal binding); Talaromyces marneffei [Thirach 2007]
- Zn2+ a Cu/Zn-superoxide dismutase; Pinctada fucata [Anju 2013]
- Zn2+ a CuZn-superoxide dismutase; Beauveria bassiana [Xie 2010]

Activators (+):
- activation of intermembrane space SOD1 upon oxidation of critical thiols. Melatonin, testosterone, dihydrotestosterone, estradiol, and vitamin D induce activation of SOD1 in mitochondria. Enzyme activation is not affected by furafylline, a selective inhibitor of the P450 1A2 isoform, but is inhibited by omeprazole and ketoconazole; Rattus norvegicus [Inarrea 2011]
- enzyme SaCSD1 is degraded rapidly and completely after enzymatic treatment with pepsin. No full-length protein is detectable even after 0.5 min of digestion; Sonneratia alba [Yang 2015]
- no effect on the enzyme by alpha-tocopherol in absence of diethyldithiocarbamate; Rattus norvegicus [Prabhu 2007]
- rosuvastatin induces the enzyme in aortic extracts and restores the enzyme expression in DKO mice with combined leptin and LDL-receptor deficiency, leading to less oxLDL accumulation within atherosclerotic plaques and inhibition of plaque progression, and restores enzyme expression in THP-1 macrophages and foam cells, overview; Mus musculus [Verreth 2007]
- teneurin carboxy-terminal associated peptide-1, i.e. TCAP-1, upregulates the enzyme expression, shows neuroprotective activity, and is implicated in the regulation of neuron growth and differentiation, the TCAP-teneurin system may be part of a mechanism to protect neurons during trauma, such as hypoxia and ischemia, overview; Mus musculus [Trubiani 2007]
- the enzyme is 5fold induced by iron starvation; Scedosporium apiospermum [Lima 2007]
- tributyltin chloride does not affect enzyme expression; Haliotis diversicolor supertexta [Zhang 2008]
- 2-mercaptoethanol (1 mM); Macrobrachium nipponense [Yao 2004]
- 2-mercaptoethanol (slight activation); Marinomonas sp. [Zheng 2006]
- 8-Hydroxyquinoline-5-sulfonate (Fe-SOD, slightly stimulating, depending on the assay method); Pseudomonas putida [Yamakura 1976]
- chloroform (the enzyme activity increases by about 20% in glycerol or chloroform, glycerol and chloroform may supply a hydrophobic environment that is conducive to better contact with the substrate); Sonneratia alba [Yang 2015]
- corticotrophin (enzyme activity in the inner zone mitochondria of adrenal gland is enhaced by corticotrophin and by a low-sodium diet); Rattus norvegicus [Raza 2005]
- dihydrotestosterone; Rattus norvegicus [Inarrea 2011]
- dithiothreitol (slight activation); Marinomonas sp. [Zheng 2006]
- estradiol; Rattus norvegicus [Inarrea 2011]
- glycerol (the enzyme activity increases by about 20% in glycerol or chloroform, glycerol and chloroform may supply a hydrophobic environment that is conducive to better contact with the substrate); Sonneratia alba [Yang 2015]
- malathion (subchronic exposure to malathion increases the enzyme activity in liver by 11%); Rattus norvegicus [Rezg 2008]
- Melatonin; Rattus norvegicus [Inarrea 2011]
- o-phenanthroline (Fe-SOD, slightly stimulating); Pseudomonas putida [Yamakura 1976]
- o-phenanthroline (depending on assay method); Pseudomonas putida [Yamakura 1976]
- sodium dodecylsulfate (1 mM); Macrobrachium nipponense [Yao 2004]
- sulfhydryl compounds (e.g. reduced glutathione, cysteine, 2-mercaptopropionylglycine activate); Rattus norvegicus [Hoshino 1985]
- testosterone; Rattus norvegicus [Inarrea 2011]
- Thiourea (slight activation); Marinomonas sp. [Zheng 2006]
- Urea (slight activation); Marinomonas sp. [Zheng 2006]
- vitamin D; Rattus norvegicus [Inarrea 2011]
- ZnCl2 (1 mM); Macrobrachium nipponense [Yao 2004]

Inhibitors (-):
- NO-induced damage in eSOD causes alteration in hydrophobic or aromatic amino acids and protein carbonyl contents; Homo sapiens [Rasheed 2014]
- UV-B radiation decreases the SOD activity; Cylindrotheca closterium [Zeinali 2015]
- compound 2-[(3-iodophenyl)methylsulfanyl]-5-pyridin-4-yl-1,3,4-oxadiazole, a known protein kinase inhibitor, decreases enzyme mutant G93A-SOD1 expression in vitro and in the brain and spinal cord in vivo, but this compound has a biphasic dose response curve and a likely toxophore which limit its therapeutic window for chronic disease such as amyotrophic lateral sclerosis (ALS). Therefore, a focused library of analogues are tested for the ability to decrease SOD1 expression in vitro. This exercise results in the identification of a lead compound with improved drug-like characteristics and activity. Development of small molecules that reduce the expression of etiologically relevant toxic proteins, structureactivity relationships, overview. Compounds 3-[1-(3-hydroxypropyl)-1H-pyrrolo[2,3-b]pyridin-3-yl]-4-(pyrazin-2-yl)-1H-pyrrole-2,5-dione, 2-chloro-1-(4,5-dibromothiophen-2-yl)ethan-1-one, 2-bromo-1-(4-bromophenyl)ethan-1-one, 4-(5-[[(3-iodophenyl)methyl]sulfanyl]-1,3,4-oxadiazol-2-yl)pyridine, 4-(5-[[(3-methoxyphenyl)methyl]sulfanyl]-1,3,4-oxadiazol-2-yl)pyridine, 4-(5-[[(3-fluorophenyl)methyl]sulfanyl]-1,3,4-oxadiazol-2-yl)pyridine, 4-[5-([[4-(trifluoromethyl)phenyl]methyl]sulfanyl)-1,3,4-oxadiazol-2-yl]pyridine, 4-(5-[[(3-chlorophenyl)methyl]sulfanyl]-1,3,4-oxadiazol-2-yl)pyridine, 4-(5-[[(3-nitrophenyl)methyl]sulfanyl]-1,3,4-oxadiazol-2-yl)pyridine, 4-(5-[[(3-bromophenyl)methyl]sulfanyl]-1,3,4-oxadiazol-2-yl)pyridine, 4-(5-[[(4-methoxyphenyl)methyl]sulfanyl]-1,3,4-oxadiazol-2-yl)pyridine, 4-(5-[[(4-chlorophenyl)methyl]sulfanyl]-1,3,4-oxadiazol-2-yl)pyridine, 4-(5-[[(4-bromophenyl)methyl]sulfanyl]-1,3,4-oxadiazol-2-yl)pyridine, 4-(5-[[(4-iodophenyl)methyl]sulfanyl]-1,3,4-oxadiazol-2-yl)pyridine, 4-(5-[[(4-fluorophenyl)methyl]sulfanyl]-1,3,4-oxadiazol-2-yl)pyridine, 4-(5-[[(4-methylphenyl)methyl]sulfanyl]-1,3,4-oxadiazol-2-yl)pyridine, 4-(5-[[(4-nitrophenyl)methyl]sulfanyl]-1,3,4-oxadiazol-2-yl)pyridine, 4-(5-[[(4-nitrophenyl)methyl]sulfanyl]-1,3,4-oxadiazol-2-yl)pyridine suppress the enzyme expression; Mus musculus [Lukas 2014]
- cyanide at 5 mM and H2O2 at 3 mM have no effect on the activity of the enzyme; Porphyridium purpureum [Zeinali 2015]
- enzyme is not inhibited by H2O2 and unusually resistant to KCN; SodC is resistant to inhibition by H2O2 and is unusually resistant to KCN for a Cu,Zn-SOD; Burkholderia cenocepacia [Keith 2007]
- imidazole up to 0.8 M and sodium dodecylsulfate up to 4% are not inhibitory; Conticribra weissflogii [Huang 2005]
- insensitive to fluoride; Klebsiella aerogenes [Kim 1991]
- insensitivity of the recombinant enzyme to both KCN and H2O2; Geobacillus sp. [Zhu 2013]
- insensitivity of the recombinant enzyme to both KCN and H2O2. The enzyme shows a relatively good tolerance to some inhibitors, detergents, and denaturants, such as 2-mercaptoethanol, dithiothreitol, phenylmethylsulfonyl fluoride, Chaps, Triton X-100, urea, and guanidine hydrochloride; Geobacillus sp. EPT3 [Zhu 2014]
- isoyzme SODI is insensitive to H2O2 and KCN; Triticum aestivum [Lai 2008]
- ligand complex synthesis, electrochemical properties, and structure determination, overview; Homo sapiens [Ghosh 2009]
- melatonin, testosterone, dihydrotestosterone, estradiol, and vitamin D induce activation of SOD1 in mitochondria. Enzyme activation is not affected by furafylline, a selective inhibitor of the P450 1A2 isoform, but is inhibited by omeprazole and ketoconazole, and by tiron, a superoxide radical specific scavenger; Rattus norvegicus [Inarrea 2011]
- no effect on the enzyme by alpha-tocopherol in absence of diethyldithiocarbamate; Rattus norvegicus [Prabhu 2007]
- no effect: Cu2+, Ca2+; Solanum lycopersicum [Kumar 2004]
- no effect: Cu2+, Co2+, Ca2+, sodium dodecylsulfate, 2-mercaptoethanol; Psidium guajava [Sivaprakasam 2004]
- no inhibition by 10 mM NaN3; Cenchrus americanus [Mahanty 2012]
- no inhibition by CN; no inhibition by CN; no inhibition by CN; Crypthecodinium cohnii [Dufernez 2008]
- no inhibition by DTT. Ba2+, Ca2+, Ni2+, and Fe2+ have no obvious impact to enzyme activity at 1 mM; Rhodotorula mucilaginosa [Kan 2017]
- no inhibition by EDTA and poor inhibition by NaN3; Oplegnathus fasciatus [Umasuthan 2014]
- no inhibition by KCN and H2O2; Thermoascus aurantiacus, Thermochaetoides thermophila [Song 2009, Guo 2008]
- no inhibition by KCN of MnSOD; Bambusa oldhamii [Wu 2011]
- no inhibition by KCN or H2O2. Level of activity of the MnSOD polypeptides decreases in the presence of avocado root or cell wall components, addition of avocado root, pectin, or polygalacturonase to the incubation medium results in a significant increase in the accumulation of O2.-; Phytophthora cinnamomi [Guzman-Deara 2013]
- no inhibition by N-ethylmaleide; Pseudomonas putida [Yamakura 1976]
- no inhibition by NaN3; Thermochaetoides thermophila, Spirometra erinaceieuropaei [Zhang 2011, Li 2010b]
- no inhibition by NaN3 and KCN; Cryptosporidium parvum [Kang 2008]
- no inhibition by diethyldithiocarbamate; no inhibition by diethyldithiocarbamate; Yersinia enterocolitica [Dhar 2013]
- no inhibition by dithiothreitol and beta-mercaptoethanol; Gallus gallus [Ozturk-Urek 2001]
- no inhibition by hydrogen peroxide or potassium cyanide; Bacillus sp. (in: Bacteria) [Areekit 2011]
- no inhibition by sodium azide or potassium cyanide; Burkholderia pseudomallei [Cho 2012]
- no inhibition of Cu,Zn-SOD by sodium azide and O-phenanthroline; Scedosporium apiospermum [Lima 2007]
- no inhibition of Cu/ZnSOD by 10 mM H2O2, 1 mM CaCl2, and 1 mM NaN3; Kluyveromyces marxianus [Nedeva 2009]
- no inhibition of the purified enzyme by 6 M guanidinium chloride or by proteases trypsin and Staphylococcus aureus V8 protease; Sulfolobus acidocaldarius [Schaefer 1996]
- no inhiibtion by CN-; Trypanosoma cruzi [Mateo 2008]
- not inhibitory H2O2 up to 80 mM; Chloroflexus aurantiacus [Lancaster 2004]
- not inhibitory: EDTA; Nicotiana tabacum [Sheng 2004]
- not inhibitory: KCN; Methanobrevibacter arboriphilus [Brioukhanov 2006]
- not inhibitory: NaN3; Clonorchis sinensis [Li 2005b]
- not inhibitory: cyanide; Macrobrachium nipponense, Deinococcus radiophilus, Phytomonas sp., Marinomonas sp. [Yao 2004, Yun 2004, Marin 2004, Zheng 2006]
- not inhibitory: cyanide, hydrogen peroxide, ditiothreitol, sodium azide, Triton X-100, and 2-mercaptoethanol; Phanerodontia chrysosporium [Oeztuerk 1999]
- not inhibitory: dithiothreitol, sodium azide, 2-mercaptoethanol; Radix lethospermi [Haddad 2005]
- not inhibitory: potassium cyanide, H2O2; Thermomyces lanuginosus [Li 2005a]
- not inhibitory: sodium azide, potassium cyanide; Neospora caninum [Cho 2004]
- not inhibitory: sodium dodecyl sulfate up to 4%; Danio rerio [Ken 2003b]
- not inhibitory: sodium dodecylsulfate; Conticribra weissflogii, Pisum sativum [Ken 2005a, Gucciardo 2007]
- not inhibitory: sodium dodecylsulfate up to 2.5%; Epinephelus malabaricus [Ken 2003a]
- poor inhibition by KCN, no inhibition by EDTA and cuprizone; Mycobacterium sp. [Nam 2011]
- pyrazolone derivatives are inhibitors of Cu/Zn superoxide dismutase 1 (SOD1)-dependent protein aggregation and are useful as drugs in treatment of amyotrophic lateral sclerosis (ALS). Design and synthesis of a series of tertiary amine-containing pyrazolones and their structure-activity relationships, conjugate salts greatly improved their solubility, overview; Homo sapiens [Zhang 2015]
- pyrazolone derivatives are inhibitors of Cu/Zn superoxide dismutase 1 (SOD1)-dependent protein aggregation and toxicity, and are useful as drugs in treatment of amyotrophic lateral sclerosis (ALS). Design and synthesis of a series of tertiary amine-containing pyrazolones and their structure-activity relationships, conjugate salts greatly improve their solubility, overview. Identification of several neuron-protection scaffolds based on mitigating protein aggregation and toxicity. A tertiary amine fragment is incorporated into the linker between the pyrazolone and the aryl group on the basis of principles of optimal brain exposure in CNS drug molecule design, the tertiary amine pyrazolone scaffolds exhibited superior properties for potential neuronal activity and in metabolic studies, such as microsomal stability, plasma stability, and Caco-2 permeability; Mus musculus [Zhang 2015]
- recombinant Fe-reconstituted SOD is not inhibited by azide, steric hindrance in the substrate funnel of the enzyme prevents the access of N3- but allows O2- and F- access to the active site; Saccharolobus solfataricus [Yamano 1999a]
- the SaCSD1 protein is very susceptive to pepsin digestion; Sonneratia alba [Yang 2015]
- the conserved, active-site residue Tyr34 mediates product inhibition; Homo sapiens [Zheng 2007]
- the enzyme is insensitive to cyanide inhibition; Saccharolobus solfataricus [Dello Russo 1997]
- the enzyme is insensitive to malondialdehyde (MDA) or 4-hydroxy-2-nonenal (HNE); the enzyme is insensitive to malondialdehyde (MDA) or 4-hydroxy-2-nonenal (HNE). Enzyme Mn-SOD is insensitive to cyanide; Sparus aurata [Zeinali 2015]
- the enzyme is insensitive to potassium cyanide; Ulva linza [Zeinali 2015]
- the enzyme is not inhibited by cyanide (10 mM); Methanosarcina barkeri [Brioukhanov 2000]
- the enzyme is resistant to denaturation by sodium dodecyl sulfate (SDS) and urea; Caragana jubata [Kumar 2016]
- the enzyme shows good tolerance to some inhibitors, detergents, and denaturants; Geobacillus sp. EPT3 [Zeinali 2015]
- the native enzyme is degraded by pepsin and trypsin, while the polysialylated SOD is resistant to pepsin and trypsin; Sus scrofa [Wu 2010]
- the purified recombinant enzyme shows a high degree of resistance to detergent, ethanol and protease digestion; Withania somnifera [Madanala 2011]
- tributyltin chloride does not affect enzyme expression; Haliotis diversicolor supertexta [Zhang 2008]
- urea and iodoacetamide do not affect the enzymatic activity; Sus scrofa [Orzolek 2013]

References:
[Vance 1972] Vance, P.G.; Keele, B.B.; Rajagopalan, K.V. Superoxide dismutase from Streptococcus mutans. Isolation and characterization of two forms of the enzyme (1972), J. Biol. Chem., 247, 4782-4786.
[Kim 1991] Kim, S.W.; Lee, S.O.; Lee, T.H. Purification and characterization of superoxide dismutase from Aerobacter aerogenes (1991), Agric. Biol. Chem., 55, 101-108.
[Hoshino 1985] Hoshino, T.; Ohta, Y.; Ishiguro, I. The effect of sulfhydryl compounds on the catalytic activity of Cu, Zn-superoxide dismutase purified from rat liver (1985), Experientia, 41, 1416-1419.
[Henry 1980] Henry, L.E.A.; Cammack, R.; Schwitzguebel, J.P.; Palmer, J.M.; Hall, D.O. Intracellular localization, isolation and characterization of two distinct varieties of superoxide dismutase from Neurospora crassa (1980), Biochem. J., 187, 321-328.
[Yamakura 1976] Yamakura, F. Purification, crystallization and properties of iron-containing superoxide dismutase from Pseudomonas ovalis (1976), Biochim. Biophys. Acta, 422, 280-294.
[Ozturk-Urek 2001] Ozturk-Urek, R.; Tarhan, L. Purification and characterization of superoxide dismutase from chicken liver (2001), Comp. Biochem. Physiol. B, 128, 205-212.
[He 2002] He, H.J.; Yuan, Q.S.; Yang, G.Z.; Wu, X.F. High-level expression of human extracellular superoxide dismutase in Escherichia coli and insect cells (2002), Protein Expr. Purif., 24, 13-17.
[Yao 2004] Yao, C.L.; Wang, A.L.; Wang, W.N.; Sun, R.Y. Purification and partial characterization of Mn superoxide dismutase from muscle tissue of the shrimp Macrobrachium nipponense (2004), Aquaculture, 241, 621-631.
[Yun 2004] Yun, Y.S.; Lee, Y.N. Purification and some properties of superoxide dismutase from Deinococcus radiophilus, the UV-resistant bacterium (2004), Extremophiles, 8, 237-242.
[Li 2005a] Li, D.C.; Gao, J.; Li, Y.L.; Lu, J. A thermostable manganese-containing superoxide dismutase from the thermophilic fungus Thermomyces lanuginosus (2005), Extremophiles, 9, 1-6.
[Ken 2003a] Ken, C.F.; Cheng, Y.F.; Chang, C.F.; Lin, C.T. Copper/zinc-superoxide dismutase from Epinephelus malabaricus cDNA and enzyme property (2003), J. Agric. Food Chem., 51, 5688-5694.
[Ken 2005a] Ken, C.F.; Hsiung, T.M.; Huang, Z.X.; Juang, R.H.; Lin, C.T. Characterization of Fe/Mn-superoxide dismutase from diatom Thallassiosira weissflogii: cloning, expression, and property (2005), J. Agric. Food Chem., 53, 1470-1474.
[Lancaster 2004] Lancaster, V.L.; LoBrutto, R.; Selvaraj, F.M.; Blankenship, R.E. A cambialistic superoxide dismutase in the thermophilic photosynthetic bacterium Chloroflexus aurantiacus (2004), J. Bacteriol., 186, 3408-3414.
[Haddad 2005] Haddad, N.I.; Yuan, Q. Purification and some properties of Cu,Zn superoxide dismutase from Radix lethospermi seed, kind of Chinese traditional medicine (2005), J. Chromatogr. B, 818, 123-131.
[Kumar 2004] Kumar, S.; Dhillon, S.; Singh, D.; Singh, R. Partial purification and characterization of superoxide dismutase from tomato (Lycopersion esculentum) fruit (2004), J. Food Sci. Nutr., 9, 283-288.
[Cho 2004] Cho, M.H.; Na, B.K.; Song, K.J.; Cho, J.H.; Kang, S.W.; Lee, K.H.; Song, C.Y.; Kim, T.S. Cloning, expression, and characterization of iron-containing superoxide dismutase from Neospora caninum (2004), J. Parasitol., 90, 278-285.
[Ken 2003b] Ken, C.F.; Lin, C.T.; Shaw, J.F.; Wu, J.L. Characterization of fish Cu/Zn-superoxide dismutase and its protection from oxidative stress (2003), Mar. Biotechnol., 5, 167-173.
[Marin 2004] Marin, C.; Rodriguez-Gonzalez, I.; Hitos, A.B.; Rosales, M.J.; Dollet, M.; Sanchez-Moreno, M. Purification and characterization of two iron superoxide dismutases of Phytomonas sp. isolated from Euphorbia characias (plant trypanosomatids) (2004), Parasitology, 129, 79-86.
[Sivaprakasam 2004] Sivaprakasam, G.; Singh, D.; Dhillon, S.; Malhotra, S.P.; Ahlawat, T.R.; Singh, R. Purification and characterization of superoxide dismutase from guava (Psidium guajava L.) (2004), Physiol. Mol. Biol. Plants, 10, 59-64.
[Sheng 2004] Sheng, L.; Zheng, X.; Tong, H.; Liu, S.; Du, J.; Liu, Q. Purification and characterization of cytosolic isoenzyme III of Cu,Zn-superoxide dismutase from tobacco leaves (2004), Plant Sci., 167, 1235-1241.
[Brioukhanov 2006] Brioukhanov, A.L.; Nesatyy, V.J.; Netrusov, A.I. Purification and characterization of Fe-containing superoxide dismutase from Methanobrevibacter arboriphilus strain AZ (2006), Biochemistry (Moscow), 71, 441-447.
[Zheng 2006] Zheng, Z.; Jiang, Y.H.; Miao, J.L.; Wang, Q.F.; Zhang, B.T.; Li, G.Y. Purification and characterization of a cold-active iron superoxide dismutase from a ssychrophilic bacterium, Marinomonas sp. NJ522 (2006), Biotechnol. Lett., 28, 85-88.
[Keith 2007] Keith, K.E.; Valvano, M.A. Characterization of SodC, a periplasmic superoxide dismutase from Burkholderia cenocepacia (2007), Infect. Immun., 75, 2451-2460.
[Huang 2005] Huang, J.K.; Wen, L.; Ma, H.; Huang, Z.X.; Lin, C.T. Biochemical characterization of a cambialistic superoxide dismutase isozyme from diatom Thallassiosira weissflogii: cloning, expression, and enzyme stability (2005), J. Agric. Food Chem., 53, 6319-6325.
[Raza 2005] Raza, F.S.; Okamoto, M.; Takemori, H.; Vinson, G.P. Manganese superoxide dismutase activity in the rat adrenal (2005), J. Endocrinol., 184, 77-84.
[Gucciardo 2007] Gucciardo, S.; Wisniewski, J.P.; Brewin, N.J.; Bornemann, S. A germin-like protein with superoxide dismutase activity in pea nodules with high protein sequence identity to a putative rhicadhesin receptor (2007), J. Exp. Bot., 58, 1161-1171.
[Li 2005b] Li, A.H.; Kong, Y.; Cho, S.H.; Lee, H.W.; Na, B.K.; Pak, J.K.; Kim, T.S. Molecular cloning and characterization of the copper/zinc and manganese superoxide dismutase genes from the human parasite Clonorchis sinensis (2005), Parasitology, 130, 687-697.
[Dello Russo 1997] Dello Russo, A.; Rullo, R.; Nitti, G.; Masullo, M.; Bocchini, V. Iron superoxide dismutase from the archaeon Sulfolobus solfataricus: average hydrophobicity and amino acid weight are involved in the adaptation of proteins to extreme environments (1997), Biochim. Biophys. Acta, 1343, 23-30.
[Schaefer 1996] Schaefer, T.; Boenisch, H.; Kardinahl, S.; Schmidt, C.; Schaefer, G. Three extremely thermostable proteins from Sulfolobuc and a reappraisal of the 'traffic rules' (1996), Biol. Chem., 377, 505-512.
[Yamano 1999a] Yamano, S.; Maruyama, T. An azide-insensitive superoxide dismutase from a hyperthermophilic archaeon, Sulfolobus solfataricus (1999), J. Biochem., 125, 186-193.
[Deitrich 2007] Deitrich, C.L.; Raab, A.; Pioselli, B.; Thomas-Oates, J.E.; Feldmann, J. Chemical preparation of an isotopically enriched superoxide dismutase and its characterization as a standard for species-specific isotope dilution analysis (2007), Anal. Chem., 79, 8381-8390.
[Raimondi 2008] Raimondi, S.; Uccelletti, D.; Matteuzzi, D.; Pagnoni, U.M.; Rossi, M.; Palleschi, C. Characterization of the superoxide dismutase SOD1 gene of Kluyveromyces marxianus L3 and improved production of SOD activity (2008), Appl. Microbiol. Biotechnol., 77, 1269-1277.
[Krumova 2008] Krumova, E.; Dolashki, A.; Pashova, S.; Dolashka-Angelova, P.; Stevanovic, S.; Hristova, R.; Stefanova, L.; Voelter, W.; Angelova, M. Unusual location and characterization of Cu/Zn-containing superoxide dismutase from filamentous fungus Humicola lutea (2008), Arch. Microbiol., 189, 121-130.
[Secondo 2008] Secondo, A.; De Mizio, M.; Zirpoli, L.; Santillo, M.; Mondola, P. The Cu-Zn superoxide dismutase (SOD1) inhibits ERK phosphorylation by muscarinic receptor modulation in rat pituitary GH3 cells (2008), Biochem. Biophys. Res. Commun., 376, 143-147.
[Zheng 2007] Zheng, J.; Domsic, J.F.; Cabelli, D.; McKenna, R.; Silverman, D.N. Structural and kinetic study of differences between human and Escherichia coli manganese superoxide dismutases (2007), Biochemistry, 46, 14830-14837.
[Verreth 2007] Verreth, W.; De Keyzer, D.; Davey, P.C.; Geeraert, B.; Mertens, A.; Herregods, M.C.; Smith, G.; Desjardins, F.; Balligand, J.L.; Holvoet, P. Rosuvastatin restores superoxide dismutase expression and inhibits accumulation of oxidized LDL in the aortic arch of obese dyslipidemic mice (2007), Br. J. Pharmacol., 151, 347-355.
[Trubiani 2007] Trubiani, G.; Al Chawaf, A.; Belsham, D.D.; Barsyte-Lovejoy, D.; Lovejoy, D.A. Teneurin carboxy (C)-terminal associated peptide-1 inhibits alkalosis-associated necrotic neuronal death by stimulating superoxide dismutase and catalase activity in immortalized mouse hypothalamic cells (2007), Brain Res., 1176, 27-36.
[Rezg 2008] Rezg, R.; Mornagui, B.; El-Fazaa, S.; Gharbi, N. Biochemical evaluation of hepatic damage in subchronic exposure to malathion in rats: effect on superoxide dismutase and catalase activities using native PAGE (2008), C. R. Biol., 331, 655-662.
[Prabhu 2007] Prabhu, H.R.; Nandini, M. Inhibition of selenium dependent glutathione peroxidase and superoxide dismutase in rats by diethyldithiocarbamate: effect of pre-administration of alpha-tocopherol (2007), Indian J. Exp. Biol., 45, 465-468.
[Lai 2008] Lai, L.S.; Chang, P.C.; Chang, C.T. Isolation and characterization of superoxide dismutase from wheat seedlings (2008), J. Agric. Food Chem., 56, 8121-8129.
[Thirach 2007] Thirach, S.; Cooper, C.R.; Vanittanakom, P.; Vanittanakom, N. The copper, zinc superoxide dismutase gene of Penicillium marneffei: cloning, characterization, and differential expression during phase transition and macrophage infection (2007), Med. Mycol., 45, 409-417.
[Lima 2007] Lima, O.C.; Larcher, G.; Vandeputte, P.; Lebouil, A.; Chabasse, D.; Simoneau, P.; Bouchara, J.P. Molecular cloning and biochemical characterization of a Cu,Zn-superoxide dismutase from Scedosporium apiospermum (2007), Microbes Infect., 9, 558-565.
[Zhang 2008] Zhang, K.; Wang, G.; Zou, Z.; Jia, X.; Wang, S.; Lin, P.; Chen, Y.; Zhang, Z.; Wang, Y. Cloning, characterization and TBT exposure response of CuZn superoxide dismutase from Haliotis diversicolor supertexta (2008), Mol. Biol. Rep., 36, 583-594.
[Dufernez 2008] Dufernez, F.; Derelle, E.; Noel, C.; Sanciu, G.; Mantini, C.; Dive, D.; Soyer-Gobillard, M.O.; Capron, M.; Pierce, R.J.; Wintjens, R.; Guillebault, D.; Viscogliosi, E. Molecular characterization of iron-containing superoxide dismutases in the heterotrophic dinoflagellate Crypthecodinium cohnii (2008), Protist, 159, 223-238.
[Nedeva 2009] Nedeva, T.; Dolashka-Angelova, P.; Moshtanska, V.; Voelter, W.; Petrova, V.; Kujumdzieva, A. Purification and partial characterization of Cu/Zn superoxide dismutase from Kluyveromyces marxianus yeast (2009), J. Chromatogr. B, 877, 3529-3536.
[Ghosh 2009] Ghosh, K.; Tyagi, N.; Kumar, P.; Singh, U.P.; Goel, N. Stabilization of Mn(II) and Mn(III) in mononuclear complexes derived from tridentate ligands with N(2)O donors: Synthesis, crystal structure, superoxide dismutase activity and DNA interaction studies (2009), J. Inorg. Biochem., 104, 9-18.
[Song 2009] Song, N.N.; Zheng, Y.; E, S.J.; Li, D.C. Cloning, expression, and characterization of thermostable manganese superoxide dismutase from Thermoascus aurantiacus var. levisporus (2009), J. Microbiol., 47, 123-130.
[Mateo 2008] Mateo, H.; Marin, C.; Perez-Cordon, G.; Sanchez-Moreno, M. Purification and biochemical characterization of four iron superoxide dismutases in Trypanosoma cruzi (2008), Mem. Inst. Oswaldo Cruz, 103, 271-276.
[Guo 2008] Guo, F.X.; Shi-Jin, E.; Liu, S.A.; Chen, J.; Li, D.C. Purification and characterization of a thermostable MnSOD from the thermophilic fungus Chaetomium thermophilum (2008), Mycologia, 100, 375-380.
[Kang 2008] Kang, J.M.; Cheun, H.I.; Kim, J.; Moon, S.U.; Park, S.J.; Kim, T.S.; Sohn, W.M.; Na, B.K. Identification and characterization of a mitochondrial iron-superoxide dismutase of Cryptosporidium parvum (2008), Parasitol. Res., 103, 787-795.
[Wakadkar 2010] Wakadkar, S.; Zhang, L.Q.; Li, D.C.; Haikarainen, T.; Dhavala, P.; Papageorgiou, A.C. Expression, purification and crystallization of Chaetomium thermophilum Cu,Zn superoxide dismutase (2010), Acta Crystallogr. Sect. F, 66, 1089-1092.
[Gazdag 2010] Gazdag, E.M.; Cirstea, I.C.; Breitling, R.; Lukes, J.; Blankenfeldt, W.; Alexandrov, K. Purification and crystallization of human Cu/Zn superoxide dismutase recombinantly produced in the protozoan Leishmania tarentolae (2010), Acta Crystallogr. Sect. F, 66, 871-877.
[Wu 2010] Wu, J.R.; Lin, Y.; Zheng, Z.Y.; Lin, C.C.; Zhan, X.B.; Shen, Y.Q. Improvement of the CuZn-superoxide dismutase enzyme activity and stability as a therapeutic agent by modification with polysialic acids (2010), Biotechnol. Lett., 32, 1939-1945.
[Zhang 2011] Zhang, L.Q.; Guo, F.X.; Xian, H.Q.; Wang, X.J.; Li, A.N.; Li, D.C. Expression of a novel thermostable Cu, Zn-superoxide dismutase from Chaetomium thermophilum in Pichia pastoris and its antioxidant properties (2011), Biotechnol. Lett., 33, 1127-1132.
[Xie 2010] Xie, X.; Ying, S.; Feng, M. Characterization of a new Cu/Zn-superoxide dismutase from Beauveria bassiana and two site-directed mutations crucial to its antioxidation activity without chaperon (2010), Enzyme Microb. Technol., 46, 217-222.
[Wawrzykowski 2011] Wawrzykowski, J.; Kankofer, M. Changes in activity during storage and characteristics of superoxide dismutase from hen eggs (Gallus gallus domesticus) (2011), Eur. Food Res. Technol., 232, 479-484.
[Liu 2011] Liu, J.; Yin, M.; Zhu, H.; Lu, J.; Cui, Z. Purification and characterization of a hyperthermostable Mn-superoxide dismutase from Thermus thermophilus HB27 (2011), Extremophiles, 15, 221-226.
[Xu 2010] Xu, H.H.; Ma, H.; Hu, B.Q.; Lowrie, D.B.; Fan, X.Y.; Wen, C.G. Molecular cloning, identification and functional characterization of a novel intracellular Cu-Zn superoxide dismutase from the freshwater mussel Cristaria plicata (2010), Fish Shellfish Immunol., 29, 615-622.
[Inarrea 2011] Inarrea, P.; Casanova, A.; Alava, M.A.; Iturralde, M.; Cadenas, E. Melatonin and steroid hormones activate intermembrane Cu,Zn-superoxide dismutase by means of mitochondrial cytochrome P450 (2011), Free Radic. Biol. Med., 50, 1575-1581.
[Li 2010b] Li, A.H.; Na, B.K.; Ahn, S.K.; Cho, S.H.; Pak, J.H.; Park, Y.K.; Kim, T.S. Functional expression and characterization of a cytosolic copper/zinc-superoxide dismutase of Spirometra erinacei (2010), Parasitol. Res., 106, 627-635.
[Wu 2011] Wu, T.H.; Liao, M.H.; Kuo, W.Y.; Huang, C.H.; Hsieh, H.L.; Jinn, T.L. Characterization of copper/zinc and manganese superoxide dismutase in green bamboo (Bambusa oldhamii): Cloning, expression and regulation (2011), Plant Physiol. Biochem., 49, 195-200.
[Brioukhanov 2000] Brioukhanov, A.; Netrusov, A.; Sordel, M.; Thauer, R.K.; Shima, S. Protection of Methanosarcina barkeri against oxidative stress: identification and characterization of an iron superoxide dismutase (2000), Arch. Microbiol., 174, 213-216.
[Madanala 2011] Madanala, R.; Gupta, V.; Deeba, F.; Upadhyay, S.K.; Pandey, V.; Singh, P.K.; Tuli, R. A highly stable Cu/Zn superoxide dismutase from Withania somnifera plant: gene cloning, expression and characterization of the recombinant protein (2011), Biotechnol. Lett., 33, 2057-2063.
[Anju 2013] Anju, A.; Jeswin, J.; Thomas, P.C.; Paulton, M.P.; Vijayan, K.K. Molecular cloning, characterization and expression analysis of cytoplasmic Cu/Zn-superoxide dismutase (SOD) from pearl oyster Pinctada fucata (2013), Fish Shellfish Immunol., 34, 946-950.
[Mahanty 2012] Mahanty, S.; Kaul, T.; Pandey, P.; Reddy, R.A.; Mallikarjuna, G.; Reddy, C.S.; Sopory, S.K.; Reddy, M.K. Biochemical and molecular analyses of copper-zinc superoxide dismutase from a C4 plant Pennisetum glaucum reveals an adaptive role in response to oxidative stress (2012), Gene, 505, 309-317.
[Asthir 2011] Asthir, B.; Koundal, A.; Bains, N.S. Kinetic properties of cell wall bound superoxide dismutase in leaves of wheat (Triticum aestivum L.) following stripe rust (Puccinia striiformis) infection (2011), Indian J. Biochem. Biophys., 48, 341-345.
[Areekit 2011] Areekit, S.; Kanjanavas, P.; Khawsak, P.; Pakpitchareon, A.; Potivejkul, K.; Chansiri, G.; Chansiri, K. Cloning, expression, and characterization of thermotolerant manganese superoxide dismutase from Bacillus sp. MHS47 (2011), Int. J. Mol. Sci., 12, 844-856.
[Nam 2011] Nam, J.S.; Yoon, J.H.; Lee, H.I.; Kim, S.W.; Ro, Y.T. Molecular cloning, purification, and characterization of a superoxide dismutase from a fast-growing Mycobacterium sp. strain JC1 DSM 3803 (2011), J. Microbiol., 49, 399-406.
[Cho 2012] Cho, M.H.; Shin, Y.W.; Chun, J.H.; Hong, K.J.; Na, B.K.; Rhie, G.E.; Seong, B.L.; Yoo, C.K. Expression and characterization of an iron-containing superoxide dismutase from Burkholderia pseudomallei (2012), J. Microbiol., 50, 1029-1033.
[Dhar 2013] Dhar, M.S.; Gupta, V.; Virdi, J.S. Detection, distribution and characterization of novel superoxide dismutases from Yersinia enterocolitica Biovar 1A (2013), PLoS ONE, 8, e63919.
[Niyomploy 2013] Niyomploy, P.; Boonsombat, R.; Karnchanatat, A.; Sangvanich, P. A superoxide dismutase purified from the roots from Stemona tuberosa (2013), Prep. Biochem. Biotechnol., 12, 663-679.
[Guzman-Deara 2013] Guzman-Deara, J.; Reyes-De la Cruz, H.; Beltran-Pena, E.M.; Castro-Mercado, E.; Garcia-Pineda, E. Identification and characterization of superoxide dismutase in Phytophthora cinnamomi (2013), Protoplasma, 250, 779-785.
[Orzolek 2013] Orzolek, A.; Wysocki, P.; Strzezek, J.; Kordan, W. Superoxide dismutase (SOD) in boar spermatozoa: purification, biochemical properties and changes in activity during semen storage (16?C) in different extenders (2013), Reprod. Biol., 13, 34-40.
[Zhu 2013] Zhu, Y.; Wang, G.; Ni, H.; Xiao, A.; Cai, H. Cloning and characterization of a new manganese superoxide dismutase from deep-sea thermophile Geobacillus sp. EPT3 (2013), World J. Microbiol. Biotechnol., 30, 1347-1357.
[Oeztuerk 1999] Oeztuerk, R.; Bozkaya, L.; Atav, E.; Saglam, N.; Tarhan, L. Purification and characterization of superoxide dismutase from Phanerochaete chrysosporium (1999), Enzyme Microb. Technol., 25, 392-399 .
[Lukas 2014] Lukas, T.J.; Schiltz, G.E.; Arrat, H.; Scheidt, K.; Siddique, T. Discovery of 1,3,4-oxidiazole scaffold compounds as inhibitors of superoxide dismutase expression (2014), Bioorg. Med. Chem. Lett., 24, 1532-1537 .
[Tuteja 2015] Tuteja, N.; Mishra, P.; Yadav, S.; Tajrishi, M.; Baral, S.; Sabat, S.C. Heterologous expression and biochemical characterization of a highly active and stable chloroplastic CuZn-superoxide dismutase from Pisum sativum (2015), BMC Biotechnol., 15, 3-3 .
[Brennan 2015] Brennan, R.E.; Kiss, K.; Baalman, R.; Samuel, J.E. Cloning, expression, and characterization of a Coxiella burnetii Cu/Zn superoxide dismutase (2015), BMC Microbiol., 15, 99 .
[Umasuthan 2014] Umasuthan, N.; Bathige, S.D.; Thulasitha, W.S.; Qiang, W.; Lim, B.S.; Lee, J. Characterization of rock bream (Oplegnathus fasciatus) cytosolic Cu/Zn superoxide dismutase in terms of molecular structure, genomic arrangement, stress-induced mRNA expression and antioxidant function (2014), Comp. Biochem. Physiol. B, 176, 18-33 .
[Rasheed 2014] Rasheed, Z.; Alzolibani, A.A.; Al-Shobaili, H.A.; Saif, G.B.; Al Robaee, A.A. Biochemical and immunological studies on erythrocytes superoxide dismutase modified by nitric oxide in patients with alopecia areata implications in alopecia patchy persistent and alopecia universalis (2014), Immunol. Lett., 160, 50-57 .
[Zeinali 2015] Zeinali, F.; Homaei, A.; Kamrani, E. Sources of marine superoxide dismutases characteristics and applications (2015), Int. J. Biol. Macromol., 79, 627-637 .
[Yang 2015] Yang, E.; Yi, S.; Bai, F.; Niu, D.; Zhong, J.; Wu, Q.; Chen, S.; Zhou, R.; Wang, F. Cloning, characterization and expression pattern analysis of a cytosolic copper/zinc superoxide dismutase (SaCSD1) in a highly salt tolerant mangrove (Sonneratia alba) (2015), Int. J. Mol. Sci., 17, E4 .
[Wang 2016b] Wang, Q.F.; Wang, Y.F.; Hou, Y.H.; Shi, Y.L.; Han, H.; Miao, M.; Wu, Y.Y.; Liu, Y.P.; Yue, X.N.; Li, Y.J. Cloning, expression and biochemical characterization of recombinant superoxide dismutase from Antarctic psychrophilic bacterium Pseudoalteromonas sp. ANT506 (2016), J. Basic Microbiol., 56, 753-761 .
[Kan 2017] Kan, G.; Wen, H.; Wang, X.; Zhou, T.; Shi, C. Cloning and characterization of iron-superoxide dismutase in Antarctic yeast strain Rhodotorula mucilaginosa AN5 (2017), J. Basic Microbiol., 57, 680-690 .
[Zhang 2015] Zhang, Y.; Zhao, K.T.; Fox, S.G.; Kim, J.; Kirsch, D.R.; Ferrante, R.J.; Morimoto, R.I.; Silverman, R.B. Tertiary amine pyrazolones and their salts as inhibitors of mutant superoxide dismutase 1-dependent protein aggregation for the treatment of amyotrophic lateral sclerosis (2015), J. Med. Chem., 58, 5942-5949 .
[Kumar 2016] Kumar, A.; Sharma, M.; Bhardwaj, P.; Vats, S.; Singh, D.; Kumar, S. Copper, zinc superoxide dismutase from Caragana jubata a thermostable enzyme that functions under a broad pH and temperature window (2016), Process Biochem., 51, 1434-1444 .
[Zhu 2014] Zhu, Y.; Wang, G.; Ni, H.; Xiao, A.; Cai, H. Cloning and characterization of a new manganese superoxide dismutase from deep-sea thermophile Geobacillus sp. EPT3 (2014), World J. Microbiol. Biotechnol., 30, 1347-1357 .
[Gu 2014] Gu, W.; Chen, J.; Hou, L.; Huang, Y.; Xia, S.; Meng, Q.; Wang, W. The superoxide dismutase from red claw crayfish, Cherax quadricarinatus molecular cloning and characterization analysis (2014), Zool. Sci., 31, 725-734 .